Pathway: coenzyme F420 biosynthesis
Organism: Methanosarcina barkeri (strain Fusaro / DSM 804)

Class: Cofactor biosynthesis

Member: 2-phospho-L-lactate guanylyltransferase, gene cofC (Mbar_A3418), UniProt Q466A1, EC 2.7.7.68
  (2S)-2-phospholactate + GTP + H(+) = (2S)-lactyl-2-diphospho-5'-guanosine + diphosphate [RHEA:63424]
  Evidence for the pathway: by sequence model
Member: 2-phospho-L-lactate transferase, gene cofD (Mbar_A1631), UniProt Q46C16, EC 2.7.8.28
  (2S)-lactyl-2-diphospho-5'-guanosine + 7,8-didemethyl-8-hydroxy-5-deazariboflavin = oxidized coenzyme F420-0 + GMP + H(+) [RHEA:63444]
  Cofactors: Mg(2+)
  Evidence for the pathway: by sequence model
Member: Coenzyme F420:L-glutamate ligase, gene cofE (Mbar_A0855), UniProt Q46E62, EC 6.3.2.31, 6.3.2.34
  oxidized coenzyme F420-0 + GTP + L-glutamate = oxidized coenzyme F420-1 + GDP + phosphate + H(+) [RHEA:30555]
  oxidized coenzyme F420-1 + GTP + L-glutamate = oxidized coenzyme F420-2 + GDP + phosphate + H(+) [RHEA:30523]
  Cofactors: Mg(2+), Mn(2+), K(+)
  Function: Catalyzes the GTP-dependent successive addition of two or more gamma-linked L-glutamates to the L-lactyl phosphodiester of 7,8-didemethyl-8-hydroxy-5-deazariboflavin (F420-0) to form coenzyme F420-0-glutamyl-glutamate (F420-2) or polyglutamated F420 derivatives.
  Evidence for the pathway: by sequence model
